# NR1H4-SREBF2 complex

Organism: Homo sapiens
Source: CORUM
Cell line: LS174T cells
Purification: gst pull down
Reference: PMID 12917342

Results suggest that SREBP2 negatively regulates the expression of FXR (HR1H4) target genes by suppressing FXR signaling.

Subunits (2):
- NR1H4 (nuclear receptor subfamily 1 group H member 4): Bile acid receptor
- SREBF2 (sterol regulatory element binding transcription factor 2): Sterol regulatory element-binding protein 2

Synonyms: FXR-SREBF2 complex
Functions: nucleus; negative regulation of DNA-templated transcription; cellular response to bile acid
Drugs: Using luciferase reporter gene experiments LS174T cells, it was shown that (the non-FDA approved drug) GW4064 suppresses FXR-mediated transcription of the FGF19 gene in human intestinal cells (PMID: 12917342).
